Pathway figure: Pharmacotherapies for inflammation-associated pathways reported to be dysregulated in suicidal behaviour
Paper: Inflammation and treatment strategies for suicidal behavior. Chittaranjan Behera, et al. World J Biol Psychiatry. 2026 Jun;27(5). PMC13231395, F1

Caption: Pharmacotherapies for inflammation-associated pathways reported to be dysregulated in suicidal behaviour. Arachidonic acid is converted into prostaglandins and other mediators capable of causing inflammation, primarily by COX-2. Therefore, drugs that inhibit this conversion are one of the most potent choices of treatment. Glucocorticoid receptor (GR) resistance hastens the negative feedback of cortisol, thereby leading to its overstimulation. In response to stress, activated microglia release proinflammatory cytokines (PIC), which, in conjunction with cortisol, further stimulate the kynurenine pathway, favouring the conversion of tryptophan (TRYP) to quinolinic acid (QUIN) via kynurenine. Consequently, antidepressants such as tricyclics, lithium, or ketamine either prevent microglial activation or the release of PIC by them. QUIN elicits inflammatory signals and acts as an NMDA receptor agonist, leading to oxidative stress and excitotoxicity. Ketamine acts as an NMDA antagonist and prevents QUIN-mediated over-stimulation of its receptors. Autonomic inflammation reflex stressors lead to the release of catecholamines and acetylcholine via the stimulation of the sympathetic and parasympathetic nervous systems. The released neurotransmitters are capable of binding to cholinergic and adrenergic receptors on immune and endothelial cells. Adrenergic activation of these cells causes the release of cytokines, which in turn leads to inflammation. Lithium and cytokine antagonists are potential treatment arms wherein the former can shunt the release of GSK-3, and the latter can oppose or neutralise inflammatory cytokines
